EC 3.4.22.38: cathepsin K

Other names: cathepsin O; cathepsin O2; cathepsin X
Class: Hydrolases (EC 3.-.-.-) > Acting on peptide bonds (peptidases) (EC 3.4.-.-) > Cysteine endopeptidases (EC 3.4.22.-)
Reaction catalysed:
- Broad proteolytic activity. With small-molecule substrates and inhibitors, the major determinant of specificity is P2, which is preferably Leu, Met > Phe, and not Arg
Comments:
- Prominently expressed in mammalian osteoclasts, and believed to play a role in bone resorption.
- Belongs to peptidase family C1.

Swiss-Prot proteins (10 in 10 organisms):
- Bos taurus (Bovine): CTSK (Q5E968)
- Canis lupus familiaris (Dog) (Canis familiaris): CTSK (Q3ZKN1)
- Gallus gallus (Chicken): CTSK (Q90686)
- Homo sapiens (Human): CTSK (P43235)
- Macaca fascicularis (Crab-eating macaque) (Cynomolgus monkey): CTSK (P61276)
- Macaca mulatta (Rhesus macaque): CTSK (P61277)
- Mus musculus (Mouse): Ctsk (P55097)
- Oryctolagus cuniculus (Rabbit): CTSK (P43236)
- Rattus norvegicus (Rat): Ctsk (O35186)
- Sus scrofa (Pig): CTSK (Q9GLE3)
